formate kinase
Rhea reaction RHEA:16009

Enzyme classification: EC 2.7.2.6, formate kinase
Equation: formate + ATP = formyl phosphate + ADP
Left side:
- formate: CHEBI:15740; formula CHO2, charge -1; SMILES O=C[O-]
- ATP [ATP(4−)]: CHEBI:30616; formula C10H12N5O13P3, charge -4; SMILES Nc1ncnc2c1ncn2[C@@H]1O[C@H](COP(=O)([O-])OP(=O)([O-])OP(=O)([O-])[O-])[C@@H](O)[C@H]1O
Right side:
- formyl phosphate [formyl phosphate(2−)]: CHEBI:24090; formula CHO5P, charge -2; SMILES O=COP(=O)([O-])[O-]
- ADP [ADP(3−)]: CHEBI:456216; formula C10H12N5O10P2, charge -3; SMILES Nc1ncnc2c1ncn2[C@@H]1O[C@H](COP(=O)([O-])OP(=O)([O-])[O-])[C@@H](O)[C@H]1O
Reaction SMILES (left to right): [H]C(=O)[O-].NC1=NC=NC2=C1N=CN2[C@@H]1O[C@H](COP(=O)([O-])OP(=O)([O-])OP(=O)([O-])[O-])[C@@H](O)[C@H]1O>>[H]C(=O)OP(=O)([O-])[O-].NC1=NC=NC2=C1N=CN2[C@@H]1O[C@H](COP(=O)([O-])OP(=O)([O-])[O-])[C@@H](O)[C@H]1O
Status: approved, chemically balanced.
Gene Ontology function: GO:0047900 formate kinase activity
Cross-references: MetaCyc FORMATE-KINASE-RXN; KEGG R00518

Literature: PMID:14063285
